4,5-epoxy-2-decenal
Homo sapiens, Comparative Toxicogenomics Database, MeSH C096140

Interactions in context:
- 4,5-epoxy-2-decenal binds to and results in increased lipidation of AGT protein modified form (PMID 26111765)
